HMGCLL1 (3-hydroxy-3-methylglutaryl-CoA lyase, cytoplasmic, Q8TB92, 2), Homo sapiens

Lipid metabolism enzyme curated in SwissLipids (SLP:000001291). Curated reactions: 1.

- (3S)-hydroxy-3-methylglutaryl-CoA => acetyl-CoA + acetoacetate [RHEA:24405]